Kinetic measurements of one enzymatic reaction
Aquilegia coerulea: nicotinate N-methyltransferase (EC 2.1.1.7), A0A2G5EGN5. Source: A Novel N-Methyltransferase in Arabidopsis Appears to Feed a Conserved Pathway for Nicotinate Detoxification among Land Plants and Is Associated with Lignin Biosynthesis (PMID 28533213).
  - forward direction; recombinant; 28 °C; kcat 5.83 ± 0.11 s^-1, kcat/Km(Nicotinate) 8.6e+04 ± 7800 M^-1 s^-1, concentration(S-Adenosyl-L-methionine) 0.0005 M, Km(Nicotinate) 6.79e-05 ± 7.33e-06 M
  - forward direction; recombinant; 28 °C; concentration(Nicotinate) 0.0002 M, kcat/Km(S-Adenosyl-L-methionine) 6.4e+04 ± 3200 M^-1 s^-1, Km(S-Adenosyl-L-methionine) 6.983e-05 ± 5.64e-06 M, kcat 4.44 ± 0.14 s^-1
Arabidopsis thaliana: nicotinate N-methyltransferase (EC 2.1.1.7), NANMT1 (Q9SCP7). Source: A Novel N-Methyltransferase in Arabidopsis Appears to Feed a Conserved Pathway for Nicotinate Detoxification among Land Plants and Is Associated with Lignin Biosynthesis (PMID 28533213).
  - forward direction; recombinant; 28 °C; kcat/Km(Nicotinate) 9.1e+04 ± 6300 M^-1 s^-1, Km(Nicotinate) 3.87e-05 ± 1.99e-06 M, concentration(S-Adenosyl-L-methionine) 0.0005 M, kcat 3.52 ± 0.082 s^-1
  - forward direction; recombinant; 28 °C; concentration(Nicotinate) 0.0002 M, kcat 3.01 ± 0.06 s^-1, kcat/Km(S-Adenosyl-L-methionine) 5.8e+04 ± 1700 M^-1 s^-1, Km(S-Adenosyl-L-methionine) 5.213e-05 ± 2.51e-06 M
  - forward direction; tissue inflorescence; recombinant; 28 °C; concentration(S-Adenosyl-L-methionine) 0.0005 M, Km(Nicotinate) 3.654e-05 ± 3.41e-06 M
  - forward direction; tissue inflorescence; recombinant; 28 °C; concentration(Nicotinate) 0.0002 M, Km(S-Adenosyl-L-methionine) 6.637e-05 ± 1.361e-05 M
Glycine max: nicotinate N-methyltransferase (EC 2.1.1.7), NANMT1 (I1M2U5). Source: A Novel N-Methyltransferase in Arabidopsis Appears to Feed a Conserved Pathway for Nicotinate Detoxification among Land Plants and Is Associated with Lignin Biosynthesis (PMID 28533213).
  - forward direction; recombinant; 28 °C; Km(Nicotinate) 5.586e-05 ± 3.08e-06 M, concentration(S-Adenosyl-L-methionine) 0.0005 M, kcat/Km(Nicotinate) 8.6e+04 ± 3800 M^-1 s^-1, kcat 4.81 ± 0.086 s^-1
  - forward direction; recombinant; 28 °C; Km(S-Adenosyl-L-methionine) 6.92e-05 ± 4.05e-06 M, kcat/Km(S-Adenosyl-L-methionine) 6e+04 ± 2700 M^-1 s^-1, kcat 4.14 ± 0.091 s^-1, concentration(Nicotinate) 0.0002 M
Oryza sativa: nicotinate N-methyltransferase (EC 2.1.1.7), NANMT1 (Q6K9X3). Source: A Novel N-Methyltransferase in Arabidopsis Appears to Feed a Conserved Pathway for Nicotinate Detoxification among Land Plants and Is Associated with Lignin Biosynthesis (PMID 28533213).
  - forward direction; recombinant; 28 °C; Km(Nicotinate) 4.362e-05 ± 9.1e-07 M, kcat/Km(Nicotinate) 5.1e+04 ± 1000 M^-1 s^-1, concentration(S-Adenosyl-L-methionine) 0.0005 M, kcat 2.25 ± 0.012 s^-1
  - forward direction; recombinant; 28 °C; Km(S-Adenosyl-L-methionine) 6.726e-05 ± 4.06e-06 M, kcat 2.07 ± 0.019 s^-1, concentration(Nicotinate) 0.0002 M, kcat/Km(S-Adenosyl-L-methionine) 3.1e+04 ± 1500 M^-1 s^-1
Pinus massoniana: nicotinate N-methyltransferase (EC 2.1.1.7), A0A3G4ZJW5. Source: A Novel N-Methyltransferase in Arabidopsis Appears to Feed a Conserved Pathway for Nicotinate Detoxification among Land Plants and Is Associated with Lignin Biosynthesis (PMID 28533213).
  - forward direction; recombinant; 28 °C; kcat 4.97 ± 0.071 s^-1, concentration(S-Adenosyl-L-methionine) 0.0005 M, Km(Nicotinate) 6.058e-05 ± 1.66e-06 M, kcat/Km(Nicotinate) 8.2e+04 ± 2100 M^-1 s^-1
  - forward direction; recombinant; 28 °C; kcat 3.94 ± 0.23 s^-1, concentration(Nicotinate) 0.0002 M, kcat/Km(S-Adenosyl-L-methionine) 5.5e+04 ± 4400 M^-1 s^-1, Km(S-Adenosyl-L-methionine) 7.17e-05 ± 9.9e-06 M
Solanum lycopersicum: nicotinate N-methyltransferase (EC 2.1.1.7), LOC101260288 (A0A3Q7INC3). Source: A Novel N-Methyltransferase in Arabidopsis Appears to Feed a Conserved Pathway for Nicotinate Detoxification among Land Plants and Is Associated with Lignin Biosynthesis (PMID 28533213).
  - forward direction; recombinant; 28 °C; Km(Nicotinate) 4.58e-05 ± 1.42e-06 M, kcat/Km(Nicotinate) 5.1e+04 ± 3000 M^-1 s^-1, concentration(S-Adenosyl-L-methionine) 0.0005 M, kcat 2.37 ± 0.068 s^-1
  - forward direction; recombinant; 28 °C; concentration(Nicotinate) 0.0002 M, Km(S-Adenosyl-L-methionine) 6.428e-05 ± 7.67e-06 M, kcat/Km(S-Adenosyl-L-methionine) 3e+04 ± 3000 M^-1 s^-1, kcat 1.92 ± 0.083 s^-1
Theobroma cacao: nicotinate N-methyltransferase (EC 2.1.1.7), A0A061ET56. Source: A Novel N-Methyltransferase in Arabidopsis Appears to Feed a Conserved Pathway for Nicotinate Detoxification among Land Plants and Is Associated with Lignin Biosynthesis (PMID 28533213).
  - forward direction; recombinant; 28 °C; Km(Nicotinate) 3.719e-05 ± 3.18e-06 M, kcat/Km(Nicotinate) 7.9e+04 ± 7100 M^-1 s^-1, concentration(S-Adenosyl-L-methionine) 0.0005 M, kcat 2.94 ± 0.052 s^-1
  - forward direction; recombinant; 28 °C; kcat 2.42 ± 0.09 s^-1, Km(S-Adenosyl-L-methionine) 4.057e-05 ± 4.72e-06 M, kcat/Km(S-Adenosyl-L-methionine) 6e+04 ± 6500 M^-1 s^-1, concentration(Nicotinate) 0.0002 M

Reaction: S-Adenosyl-L-methionine + Nicotinate <-> S-Adenosyl-L-homocysteine + N-Methylnicotinate (SABIO-RK)